MNXR162482: 2,4-Dienoyl Coenzyme A Reductase (NADPH)

Reaction: H(+) + NADPH + Trans-2-Cis,Cis-4,8-Tetradecatrienoyl Coenzyme A = NADP(+) + Trans-3-Cis-8-Tetradecadienoyl Coenzyme A
Mass and charge balanced.

The same reaction in each source database:
- BiGG RE3001M (2,4-Dienoyl Coenzyme A Reductase (NADPH)): Nicotinamide adenine dinucleotide phosphate + Trans-3-Cis-8-Tetradecadienoyl Coenzyme A = H+ + Nicotinamide adenine dinucleotide phosphate - reduced + Trans-2-Cis,Cis-4,8-Tetradecatrienoyl Coenzyme A
